Organism: Homo sapiens
Source: CORUM
Cell line: HeLa cells
Purification: coimmunoprecipitation
Reference: PMID 15772161

Subunits (4):
- TRIM3 (tripartite motif containing 3): Tripartite motif-containing protein 3
- MYO5B (myosin VB): Unconventional myosin-Vb
- ACTN4 (actinin alpha 4): Alpha-actinin-4
- HGS (hepatocyte growth factor-regulated tyrosine kinase substrate): Hepatocyte growth factor-regulated tyrosine kinase substrate

Complex: CART complex
The CART complex is necessary for efficient recycling of the transferrin (Tf) receptor to the plasma membrane, but not movement to lysosomes and degradation of the EGFR.The CART complex, composed of hrs, actinin-4, BERP, and myosin V, seemed to require BERP to link myosin V to hrs-actinin-4.
Synonyms: Cytoskeleton-associated recycling or transport complex
Functions: receptor recycling; transferrin receptor activity; endocytic recycling
